Terminal AA3-600 quinol oxidase

Functional roles, each with the reactions it catalyses.

AA3-600 quinol oxidase subunit I
  0.5 O2 [inside] + 4 H+ [inside] + mql7 [inside] <=> H2O [inside] + 4 H+ [outside] + Menaquinone 7 [inside] (rxn10046)
AA3-600 quinol oxidase subunit II
  0.5 O2 [inside] + 4 H+ [inside] + mql7 [inside] <=> H2O [inside] + 4 H+ [outside] + Menaquinone 7 [inside] (rxn10046)
AA3-600 quinol oxidase subunit IIII
  0.5 O2 [inside] + 4 H+ [inside] + mql7 [inside] <=> H2O [inside] + 4 H+ [outside] + Menaquinone 7 [inside] (rxn10046)
AA3-600 quinol oxidase subunit IV
  0.5 O2 [inside] + 4 H+ [inside] + mql7 [inside] <=> H2O [inside] + 4 H+ [outside] + Menaquinone 7 [inside] (rxn10046)

Class: Respiration > Electron accepting reactions